Regulated entity: IL1RAP
Type: protein
Organism: Homo sapiens
Identifier: Q9NPH3
Protein name: Interleukin-1 receptor accessory protein

Curated causal relations that act on it:
IL1B (Interleukin-1 beta) up-regulates IL1RAP by binding.
  Evidence (PMID 9820540; Homo sapiens): The recently described il-1r accessory protein (il-1r acp) interacts with il-1beta and the il-1 type-ir (il-1ri).

IL1R1 (Interleukin-1 receptor type 1) up-regulates the activity of IL1RAP by binding.
  Evidence (PMID 10854325; Homo sapiens, HEK-293 cell): Binding of IL-1 to its receptor results in rapid assembly of a membrane-proximal signalling complex that consists of two different receptor chains (IL-1Rs), IL-1RI and IL-1RAcP, the adaptor protein MyD88, the serine/threonine kinase IRAK and a new protein, which we have named Tollip. Here we show that, before IL-1β treatment, Tollip is present in a complex with IRAK, and that recruitment of Tollip–IRAK complexes to the activated receptor complex occurs through association of Tollip with IL-1RAcP. Co-recruited MyD88 then triggers IRAK autophosphorylation, which in turn leads to rapid dissociation of IRAK from Tollip (and IL-1Rs)

IL1RL1 (Interleukin-1 receptor-like 1) up-regulates the activity of IL1RAP by binding.
  Evidence (PMID 35238669; Homo sapiens): The initial step in IL-33 signal transduction is ligand-induced conformational changes in IL-33R, which facilitate recruitment of interleukin-1 receptor accessory protein (IL-1RAP).